ZFHX3 (zinc finger homeobox 3)
Signalling relations curated in SPIKE. Organism: Homo sapiens.

Upstream: ATM regulates (effect not stated) ZFHX3 by phosphorylation [Matsuoka 2007, PMID 17525332] [Jung 2005, PMID 16251211]
Downstream: ZFHX3 activates (+) NEUROD1 by transcription regulation [Jung 2005, PMID 16251211]
Downstream: ZFHX3 inhibits (-) AFP by transcription regulation [Jung 2005, PMID 16251211]
Interacts with: NINL (Y2H) [PMID 16189514]; PIAS3 (IP) [PMID 16251211]; PRPF40A (IP) [PMID 16713569]